A compound

[Properties]
Formula: C15H10O6
Exact mass: 286.0477
Mol weight: 286.24

[Reactions]
S-Adenosyl-L-methionine + this compound <=> S-Adenosyl-L-homocysteine + Chrysoeriol (R03587, EC 2.1.1.42)
UDP-glucose + this compound <=> UDP + Luteolin 7-O-beta-D-glucoside (R03588, EC 2.4.1.81)
UDP-glucuronate + this compound <=> UDP + Luteolin 7-O-glucuronide (R03589, EC 2.4.1.189)
Eriodictyol + 2-Oxoglutarate + Oxygen <=> this compound + Succinate + CO2 + H2O (R03590, EC 1.14.20.5)
Apigenin + [Reduced NADPH---hemoprotein reductase] + Oxygen <=> this compound + [Oxidized NADPH---hemoprotein reductase] + H2O (R06537, EC 1.14.14.81, 1.14.14.82)
this compound + [Reduced NADPH---hemoprotein reductase] + Oxygen <=> Tricetin + [Oxidized NADPH---hemoprotein reductase] + H2O (R10260, EC 1.14.14.81, 1.14.13.88)
Eriodictyol + [Reduced NADPH---hemoprotein reductase] + Oxygen <=> this compound + [Oxidized NADPH---hemoprotein reductase] + 2 H2O (R12279, EC 1.14.19.76)
this compound <=> Eriodictyol (R13069)

[Pathways]
Flavonoid biosynthesis (map00941)
Flavone and flavonol biosynthesis (map00944)
Degradation of flavonoids (map00946)
Metabolic pathways (map01100)
Biosynthesis of secondary metabolites (map01110)

[Modules]
Flavone degradation, luteolin/apigenin => DHCA/phloretate (M00967)

[Classification]
Lipids > PK  Polyketides > PK12 Flavonoids > PK1211 Flavones and Flavonols
Phytochemical compounds > Flavonoids > Flavonoids > Flavones
Secondary metabolites in pathway maps [br08011.html] > Biosynthetic pathways and modules of secondary metabolites
Dietary phytochemicals [br08012.html] > Flavonoids

This compound is Luteolin.
KEGG compound C01514
Also called: 3',4',5,7-Tetrahydroxyflavone; 5,7,3',4'-Tetrahydroxyflavone

[Cross-references]
CAS: 491-70-3
PubChem: 4680
ChEBI: 15864
LIPIDMAPS: LMPK12110006
KNApSAcK: C00000674
PDB-CCD: LU2[PDBj]
J-GLOBAL: J1.554G
